Ligand: etalocib
Type: synthetic organic

Targets:
- BLT1 receptor [LTB4R] (antagonist; pKi 7.8; human; PMID 9862783)
- BLT1 receptor [LTB4R] (antagonist; pIC50 7.5-9.3; human; PMID 9862783)